Complex: FADD-TNFRSF1A-TRADD complex
Species: Homo sapiens
Database: CORUM
Description: TNF induces the interaction of TRADD with TNFR1 (TNFRSF1A). TRADD serves as an adaptor protein and recruits TRAF2-TRAF1 via its N-terminal binding domain and FADD via its C-terminal domain to TNFR1. (TNFR2 (TNFRSF1B)-TRADD-TRAF complexes cannot form, presumably because TNFR2 (TNFRSF1A) and TRADD compete for binding to similar sites in TRAF domains.) Complexes with TRAF2 activate NF-kappa B, whereas complexes with FADD induce apoptosis. TNFR1-TRADD-FADD complexes may exist only transiently or may require other proteins for their stabilization (PMID: 8565075).
Synonyms: TNFR1-TRADD-FADD complex
Functions: tumor necrosis factor receptor superfamily complex; tumor necrosis factor receptor activity; tumor necrosis factor-mediated signaling pathway; response to tumor necrosis factor; regulation of programmed cell death
Cell line: HEK293 cells
Purification: anti tag coimmunoprecipitation
Reference: PMID 8565075

Subunits (3):
- FADD (Fas associated via death domain): FAS-associated death domain protein
- TNFRSF1A (TNF receptor superfamily member 1A): Tumor necrosis factor receptor superfamily member 1A
- TRADD (TNFRSF1A associated via death domain): Tumor necrosis factor receptor type 1-associated DEATH domain protein
